Mur regulon
Loktanella vestfoldensis SKA53, RegPrecise 3

Biological process: Manganese homeostasis
Effector: Manganese ion, (Mn2+)
Regulator family: FUR
Regulator locus tag: SKA53_03101
Regulog: Mur - Rhodobacterales
Regulator type: Transcription factor
Regulation mode: repressor
Size: 4 genes in 1 operons
Method: comparative genomics reconstruction; positions are relative to the first gene's start codon

Regulated operons:
Operon sitA-sitB-sitC-sitD
  Site: GTTGCGAACGCTTCTCATT at -63 (score 4.9)
  sitA (SKA53_08116): Manganese ABC transporter, periplasmic-binding protein SitA
  sitB (SKA53_08121): Manganese ABC transporter, ATP-binding protein SitB
  sitC (SKA53_08126): Manganese ABC transporter, inner membrane permease protein SitC
  sitD (SKA53_08131): Manganese ABC transporter, inner membrane permease protein SitD
